arachidonyltrifluoromethane
Mus musculus, Comparative Toxicogenomics Database, MeSH C081565

Interactions in context:
- arachidonyltrifluoromethane inhibits the reaction [Tetrachlorodibenzodioxin results in increased expression of CXCL15 mRNA] (PMID 19063610)
- arachidonyltrifluoromethane inhibits the reaction [[ENPP2 protein co-treated with Capsaicin] results in increased abundance of lysophosphatidic acid] (PMID 19014389)
- arachidonyltrifluoromethane inhibits the reaction [Tetrachlorodibenzodioxin results in decreased expression of LEP mRNA] (PMID 19063610)
- arachidonyltrifluoromethane inhibits the reaction [Tetrachlorodibenzodioxin results in increased activity of PLA2G4A protein] (PMID 19063610)
- arachidonyltrifluoromethane inhibits the reaction [Tetrachlorodibenzodioxin results in decreased expression of PPARG mRNA] (PMID 19063610)
- arachidonyltrifluoromethane inhibits the reaction [Tetrachlorodibenzodioxin results in increased activity of PTGS2 protein] (PMID 19063610)
- arachidonyltrifluoromethane inhibits the reaction [Tetrachlorodibenzodioxin results in increased expression of PTGS2 mRNA] (PMID 19063610)
- arachidonyltrifluoromethane promotes the reaction [Nifedipine inhibits the reaction [Tetrachlorodibenzodioxin results in increased expression of PTGS2 mRNA]] (PMID 19063610)
- arachidonyltrifluoromethane inhibits the reaction [Tetrachlorodibenzodioxin results in increased expression of SOCS3 mRNA] (PMID 19063610)
- arachidonyltrifluoromethane promotes the reaction [Nifedipine inhibits the reaction [Tetrachlorodibenzodioxin results in increased expression of VEGFA mRNA]] (PMID 19063610)

Effects on cell and tissue processes:
- arachidonyltrifluoromethane inhibits the reaction [ammodytoxin A results in increased arachidonic acid secretion], in Motor Neurons, Cell Line, Tumor (PMID 23266427)
- [6-(bromomethylene)tetrahydro-3-(1-naphthaleneyl)-2H-pyran-2-one co-treated with arachidonyltrifluoromethane] inhibits the reaction [[Thapsigargin results in increased phospholipid catabolic process] which results in increased abundance of Arachidonic Acid], in Peritoneal Cavity, Macrophages, Cells, Cultured (PMID 23041292)
- arachidonyltrifluoromethane inhibits the reaction [[Adenosine Triphosphate results in increased phospholipid catabolic process] which results in increased abundance of Arachidonic Acid], in Peritoneal Cavity, Macrophages, Cells, Cultured (PMID 23041292)
